Pathway figure: Herpesvirus life cycle
Paper: Veterinary Herpesviruses: Experimental Tools for Transcriptomics and Neuroscience. Zsolt Boldogkői, et al. Vet Sci. 2026 Mar;13(3). PMC13029912, F2

Caption: Overview of the herpesvirus life cycle. Herpesvirus entry is initiated by attachment to cellular receptors and membrane fusion (1), followed by cytoplasmic capsid transport along microtubules (2). Capsids dock at the nuclear pore complex and deliver the viral double-stranded DNA genome into the nucleus (3). Productive infection is initiated by immediate-early (IE) and early (E) gene expression (4), which is followed by viral DNA replication (5). Viral proteins are synthesized at the late (L) phase in the cytoplasm, including envelope proteins translated at the rough endoplasmic reticulum (6). Nuclear capsid assembly and genome packaging occur in the nucleus (7). Nucleocapsids subsequently undergo secondary envelopment at Golgi and trans-Golgi network–derived membranes and are transported through the secretory pathway (8–9), culminating in virion release from the cell surface (10). In parallel, a simplified latency–reactivation pathway is shown as an inset. During latency, the viral genome persists in the nucleus as an episomal DNA molecule in specific reservoir cells (illustrated here by a latent neuron). Reactivation leads to the re-initiation of IE gene expression and entry into the productive (lytic) replication cycle
